caprylic aldehyde
Rattus norvegicus, Comparative Toxicogenomics Database, MeSH C031639

Caprylic aldehyde results in increased activity of protein:
- Or6a2 (PMID 9875846)

Interactions in context:
- GNA15 protein results in increased susceptibility to caprylic aldehyde (PMID 9875846)
- [GNA15 protein results in increased susceptibility to caprylic aldehyde] which results in increased activity of OR6A2 protein (PMID 9875846)

Effects on cell and tissue processes:
- [citral co-treated with caprylic aldehyde] results in increased detection of chemical stimulus involved in sensory perception of smell (PMID 14570560)
- [[citral co-treated with caprylic aldehyde] results in increased detection of chemical stimulus involved in sensory perception of smell] which results in increased susceptibility to caprylic aldehyde (PMID 14570560)
- [[citral co-treated with caprylic aldehyde] results in increased detection of chemical stimulus involved in sensory perception of smell] which results in increased susceptibility to citral (PMID 14570560)
- [linsidomine results in increased lipid catabolic process] which results in increased abundance of caprylic aldehyde, in Myocytes, Cardiac, Cells, Cultured (PMID 28086193)
- [citral co-treated with caprylic aldehyde] results in increased olfactory behavior (PMID 14570560)
- [citronellal co-treated with caprylic aldehyde] results in increased olfactory behavior (PMID 14570560)
- [GNA15 protein results in increased susceptibility to caprylic aldehyde] which results in increased positive regulation of cytosolic calcium ion concentration, in HEK293 Cells (PMID 9875846)
